tRNA modification GTPase MnmE (gene MNME, UniProt Q181S7, HMDBP13533)

Organism: Clostridioides difficile 630
EC: 3.6.-.-
Specific function: Exhibits a very high intrinsic GTPase hydrolysis rate. Involved in the addition of a carboxymethylaminomethyl (cmnm) group at the wobble position (U34) of certain tRNAs, forming tRNA-cmnm(5)s(2)U34.
Domains: MMR_HSR1 (PF01926), TrmE_N (PF10396), MnmE_helical (PF12631)

Associated metabolites
Formyltetrahydrofolate

Gene Ontology
Biological process: tRNA modification
Cellular component: cytoplasm
Molecular function: metal ion binding; GTPase activity; GTP binding

References
PMID 16804543